# ATP:D-ribulose 5-phosphotransferase
KEGG reaction R01526

[Equation]
ATP + D-Ribulose <=> ADP + D-Ribulose 5-phosphate

[Compounds]
* ATP (C00002, C10H16N5O13P3)
* ADP (C00008, C10H15N5O10P2)
* D-Ribulose 5-phosphate (C00199, C5H11O8P)
* D-Ribulose (C00309, C5H10O5)

[Substrate-product pairs]
* ATP / ADP (RC00002)
* D-Ribulose 5-phosphate / D-Ribulose (RC00538)

[Pathways]
* Pentose and glucuronate interconversions (map00040)
* Metabolic pathways (map01100)

[Enzymes]
* ribulokinase (EC 2.7.1.16)
* D-ribulokinase (EC 2.7.1.47)

[Orthologs]
* L-ribulokinase (araB, K00853): E. coli araB
* D-ribulokinase (rbtK, FGGY, K00875): human FGGY; budding yeast YDR109C; Arabidopsis AT4G30310
* D-ribulokinase (XK1, psk, K22935): Arabidopsis XK-1
* ribulokinase (K24707)

[Cross-references]
* RHEA: 17604
